MNXR177609: RXN-9930.c

Reaction: Flaviolin = naphthalene-1,3,6,8-tetrol + H2O
Not balanced or not checked.

The same reaction in each source database:
- ModelSEED rxn25941 (RXN-9930.c): H2O + 1,3,6,8-Naphthalenetetrol = 5 H+ + Flaviolin
